RAC3
Organism: Homo sapiens
Identifier: P60763
Protein name: Ras-related C3 botulinum toxin substrate 3

Regulation collected from pathway and interaction resources:
NRBP1 (Nuclear receptor-binding protein) acts on RAC3 [HPRD, Lit-BM-17, PhosphoPoint, SPIKE; PMID 11956649, 16189514]
MYC (Myc proto-oncogene protein) activates RAC3 [SPIKE; PMID 17093053]
Signalling regulators without a cited paper, each activates RAC3: ARHGEF4, ARHGEF6, ARHGEF7, CTNND1, DAPP1, PIK3CA, PIK3CB, PIK3CD, PIK3CG, PIK3R1, PIK3R2, PIK3R3, PIK3R5, PTK2B, RALGDS, TIAM1, TIAM2, VAV1, VAV2, VAV3 [Wang]; DOCK1 [KEGG-MEDICUS, Wang]; DOCK1+ELMO1, DOCK1+ELMO2, DOCK1+ELMO3, SRC [KEGG-MEDICUS]
Signalling regulators without a cited paper, each inhibits RAC3: RALBP1, RHOA [Wang]
DEAF1 (Deformed epidermal autoregulatory factor 1 homolog) induces transcription of RAC3 [ARACNe-GTEx, ReMap, SIGNOR, DoRothEA confidence C; PMID 18826651]
Binding partners, no direction known: AR [CancerCellMap, Cui2007, HPRD, NetPath, SPIKE, Wang; PMID 11747336, 16713569]; ESR1 [IntAct, Lit-BM-17; PMID 21217774]

Intercellular roles and location: intracellular, plasma membrane
NetPath pathways: Androgen receptor (AR)